# malate dehydrogenase, NAD-requiring (NAD-dependent malic enzyme, sfcA, UniProt P26616)

Organism: Escherichia coli K-12
EC: 1.1.1.38
Copies in the complex: 4

## Reactions catalysed
L-Malic acid + NAD => Carbon dioxide + NADH + Pyruvic acid

## Function
Involved in oxidoreductase activity. (S)-malate + NAD(+) = pyruvate + CO(2) + NADH.